Extracellular matrix - Basal lamina
KEGG network element N01814, Homo sapiens
Type: Reference

Definition
(COL1/3/5/9/11A+DCN+VCAN+ELN) == (COL6A+THBS) == (COL4A+FBLN1/2+HSPG2+NID+FN1+SDC+AGRN+BGN+FBN1/2) == Costamere

Steps
1. (COL1/3/5/9/11A+DCN+VCAN+ELN) ((COL1A1, COL1A2, COL3A1, COL5A1, COL5A2, COL5A3, COL9A1, COL9A2, COL9A3, COL11A1, COL11A2)+DCN+VCAN+ELN) forms a complex with (COL6A+THBS) ((COL6A1, COL6A2, COL6A3, COL6A6, COL6A5)+(THBS1, THBS2, THBS3, THBS4, COMP)).
2. (COL6A+THBS) forms a complex with (COL4A+FBLN1/2+HSPG2+NID+FN1+SDC+AGRN+BGN+FBN1/2) ((COL4A1, COL4A2, COL4A3, COL4A4, COL4A5, COL4A6)+(FBLN1, FBLN2)+HSPG2+(NID1, NID2)+FN1+(SDC1, SDC2, SDC3, SDC4)+AGRN+BGN+(FBN1, FBN2)).
3. (COL4A+FBLN1/2+HSPG2+NID+FN1+SDC+AGRN+BGN+FBN1/2) forms a complex with Costamere.

Genes
* COL1A1; collagen type I alpha 1 chain (GeneID 1277)
* COL1A2; collagen type I alpha 2 chain (GeneID 1278)
* COL3A1; collagen type III alpha 1 chain (GeneID 1281)
* COL5A1; collagen type V alpha 1 chain (GeneID 1289)
* COL5A2; collagen type V alpha 2 chain (GeneID 1290)
* COL5A3; collagen type V alpha 3 chain (GeneID 50509)
* COL9A1; collagen type IX alpha 1 chain (GeneID 1297)
* COL9A2; collagen type IX alpha 2 chain (GeneID 1298)
* COL9A3; collagen type IX alpha 3 chain (GeneID 1299)
* COL11A1; collagen type XI alpha 1 chain (GeneID 1301)
* COL11A2; collagen type XI alpha 2 chain (GeneID 1302)
* DCN; decorin (GeneID 1634)
* VCAN; versican (GeneID 1462)
* ELN; elastin (GeneID 2006)
* COL6A1; collagen type VI alpha 1 chain (GeneID 1291)
* COL6A2; collagen type VI alpha 2 chain (GeneID 1292)
* COL6A3; collagen type VI alpha 3 chain (GeneID 1293)
* COL6A6; collagen type VI alpha 6 chain (GeneID 131873)
* COL6A5; collagen type VI alpha 5 chain (GeneID 256076)
* THBS1; thrombospondin 1 (GeneID 7057)
* THBS2; thrombospondin 2 (GeneID 7058)
* THBS3; thrombospondin 3 (GeneID 7059)
* THBS4; thrombospondin 4 (GeneID 7060)
* COMP; cartilage oligomeric matrix protein (GeneID 1311)
* COL4A1; collagen type IV alpha 1 chain (GeneID 1282)
* COL4A2; collagen type IV alpha 2 chain (GeneID 1284)
* COL4A3; collagen type IV alpha 3 chain (GeneID 1285)
* COL4A4; collagen type IV alpha 4 chain (GeneID 1286)
* COL4A5; collagen type IV alpha 5 chain (GeneID 1287)
* COL4A6; collagen type IV alpha 6 chain (GeneID 1288)
* FBLN1; fibulin 1 (GeneID 2192)
* FBLN2; fibulin 2 (GeneID 2199)
* HSPG2; heparan sulfate proteoglycan 2 (GeneID 3339)
* NID1; nidogen 1 (GeneID 4811)
* NID2; nidogen 2 (GeneID 22795)
* FN1; fibronectin 1 (GeneID 2335)
* SDC1; syndecan 1 (GeneID 6382)
* SDC2; syndecan 2 (GeneID 6383)
* SDC3; syndecan 3 (GeneID 9672)
* SDC4; syndecan 4 (GeneID 6385)
* AGRN; agrin (GeneID 375790)
* BGN; biglycan (GeneID 633)
* FBN1; fibrillin 1 (GeneID 2200)
* FBN2; fibrillin 2 (GeneID 2201)

Network maps
* Cytoskeleton in muscle cells (nt06539)

Pathways
* Cytoskeleton in muscle cells (hsa04820)

References
* Mukund K and Subramaniam S. Skeletal muscle: A review of molecular structure and function, in health and disease. Wiley Interdiscip Rev Syst Biol Med 12:e1462 (2020) doi:10.1002/wsbm.1462
* Csapo R et al. Skeletal Muscle Extracellular Matrix - What Do We Know About Its Composition, Regulation, and Physiological Roles? A Narrative Review. Front Physiol 11:253 (2020) doi:10.3389/fphys.2020.00253
* Goody MF et al. Hanging on for the ride: adhesion to the extracellular matrix mediates cellular responses in skeletal muscle morphogenesis and disease. Dev Biol 401:75-91 (2015) doi:10.1016/j.ydbio.2015.01.002
* Schuler SC et al. Extracellular matrix: Brick and mortar in the skeletal muscle stem cell niche. Front Cell Dev Biol 10:1056523 (2022) doi:10.3389/fcell.2022.1056523
